ModelSEED biochemistry: compounds

2,4-diamino-6-ethyl-5,3'-(2-trifluoromethylphenoxy)prop-1'-yloxypyrimidine (cpd26228): formula C16H20F3N4O2, charge 1, mass 356.0; SMILES CCc1[nH+]c(N)nc(N)c1OCCCOc1ccccc1C(F)(F)F; InChIKey HVKMGDGEKJADAB-UHFFFAOYSA-O; MetaCyc CPD0-1585
2,4-diamino-6-methyl-5,3'-(3-nitrophenoxy)prop-1'-yloxypyrimidine (cpd26229): formula C14H18N5O4, charge 1, mass 319.0; SMILES Cc1[nH+]c(N)nc(N)c1OCCCOc1cccc([N+](=O)[O-])c1; InChIKey KYIVIUPDTCMOIN-UHFFFAOYSA-O; MetaCyc CPD0-1586
2,4-diamino-6-methyl-5,3'-(2-trifluoromethylphenoxy)prop-1'-yloxypyrimidine (cpd26230): formula C15H18F3N4O2, charge 1, mass 342.0; SMILES Cc1[nH+]c(N)nc(N)c1OCCCOc1ccccc1C(F)(F)F; InChIKey BOQULSHFABJIKN-UHFFFAOYSA-O; MetaCyc CPD0-1587
2,4-diamino-6-methyl-5,3'-(3-trifluoromethylphenoxy)prop-1'-yloxypyrimidine (cpd26231): formula C15H18F3N4O2, charge 1, mass 342.0; SMILES Cc1[nH+]c(N)nc(N)c1OCCCOc1cccc(C(F)(F)F)c1; InChIKey ZTHDNDKUAPDRQD-UHFFFAOYSA-O; MetaCyc CPD0-1588
1-(p-butylphenyl)-2,2-dimethyl-4,6-diamino-1,2-dihydro-s-triazine (cpd26233): formula C15H24N5, charge 1, mass 273.0; SMILES CCCCc1ccc(N2C(N)=[NH+]C(N)=NC2(C)C)cc1; InChIKey PCJOVXVEEYNISX-UHFFFAOYSA-O; MetaCyc CPD0-1590
5-[[4-methoxy-3-(phenylmethoxy)phenyl]methyl]-2,4-pyrimidinediamine (cpd26234): formula C19H21N4O2, charge 1, mass 336.0; SMILES COc1ccc(Cc2c[nH+]c(N)nc2N)cc1OCc1ccccc1; InChIKey XARRNBRDTOCYPU-UHFFFAOYSA-O; MetaCyc CPD0-1591
BaCl2 (cpd26235): formula BaCl2, charge 0, mass 208.246; SMILES [Cl-]~[Ba+2]~[Cl-]; synonyms barium chloride; MetaCyc CPD0-1592
2,4-diamino-6-ethyl-5,3'-(2-trifluoromethyl-4-sulphonamidophenoxy)prop-1'-yloxypyrimidine (cpd26236): formula C16H21F3N5O4S, charge 1, mass 435.0; SMILES CCc1[nH+]c(N)nc(N)c1OCCCOc1ccc(S(N)(=O)=O)cc1C(F)(F)F; InChIKey YPZHSOSGSVUVIV-UHFFFAOYSA-O; MetaCyc CPD0-1594
10-formyl-tetrahydropterote (cpd26237): formula C15H15N6O4, charge -1; SMILES Nc1nc2c(c(=O)[nH]1)N[C@@H](CN(C=O)c1ccc(C(=O)[O-])cc1)CN2; InChIKey HFTUGGVUNKYGOU-SECBINFHSA-M; synonyms 10-formyl-tetrahydropteroate; MetaCyc CPD0-1596
7,8-pteroylglutamate (cpd26238): synonyms 7,8-pteroylglutamic acid; MetaCyc CPD0-1597
moiramide B (cpd26239): formula C25H31N3O5, charge 0, mass 453.0; SMILES C/C=C/C=C/C(=O)N[C@@H](CC(=O)N[C@H](C(=O)[C@@H]1C(=O)NC(=O)[C@H]1C)C(C)C)c1ccccc1; InChIKey WMLLJSBRSSYYPT-PQUJRENYSA-N; MetaCyc CPD0-1598
6-azauridine diphosphate (cpd26240): formula C8H10N3O12P2, charge -3, mass 405.0; SMILES O=c1cnn([C@@H]2O[C@H](COP(=O)([O-])OP(=O)([O-])[O-])[C@@H](O)[C@H]2O)c(=O)[nH]1; InChIKey KVJXZDYOBONHQV-SHUUEZRQSA-K; MetaCyc CPD0-1601
2-hydroxy-3-butynoate (cpd26241): formula C6H8O3, charge 0, mass 128.0; SMILES C#CC(O)C(=O)OCC; InChIKey GDWLVFKOPXSIAE-UHFFFAOYSA-N; synonyms 2-hydroxy-3-butynoic acid ethyl ester; MetaCyc CPD0-1604
4-deoxypyridoxine (cpd26242): formula C8H11NO2, charge 0, mass 153.0; SMILES Cc1ncc(CO)c(C)c1O; InChIKey KKOWAYISKWGDBG-UHFFFAOYSA-N; synonyms 4-deoxypyridoxol; MetaCyc CPD0-1605
isopropyl 6-O-acetyl-beta-D-thiogalactopyranoside (cpd26243): formula C11H20O6S, charge 0, mass 280.0; SMILES CC(=O)OCC1OC(SC(C)C)C(O)C(O)C1O; InChIKey FFDHEYRMBJMAPH-UHFFFAOYSA-N; MetaCyc CPD0-1607
MnSO4 (cpd26244): formula MnO4S, charge 0, mass 150.996; SMILES O=S(=O)([O-])[O-].[Mn+2]; InChIKey SQQMAOCOWKFBNP-UHFFFAOYSA-L; synonyms manganese sulfate; manganese(II) sulfate; manganous sulfate; MetaCyc CPD0-1608
1,10-phenanthroline N10-oxide (cpd26245): formula C12H8N2O, charge 0, mass 196.0; SMILES [O-][n+]1cccc2ccc3cccnc3c21; InChIKey OFEFUDKSXOZQFL-UHFFFAOYSA-N; MetaCyc CPD0-1609
4-deoxy-D-glucarate (cpd26246): formula C6H8O7, charge -2, mass 194.0; SMILES O=C([O-])[C@@H](O)C[C@H](O)[C@@H](O)C(=O)[O-]; InChIKey WZLURCXZSPTANB-YVZJFKFKSA-L; MetaCyc CPD0-1612
xylarohydroxamate (cpd26247): formula C5H8NO7, charge -1, mass 195.0; SMILES O=C(NO)[C@@H](O)[C@H](O)[C@@H](O)C(=O)[O-]; InChIKey DMGBHBFPSRKPBV-XZIMBLGRSA-M; MetaCyc CPD0-1613
2-methylaspartate (cpd26248): formula C5H8NO4, charge -1, mass 147.0; SMILES CC([NH3+])(CC(=O)[O-])C(=O)[O-]; InChIKey CWAYDJFPMMUKOI-UHFFFAOYSA-M; synonyms alpha-methyl-DL-aspartate; MetaCyc CPD0-1614
S-2,3-dicarboxyaziridine (cpd26249): formula C4H4NO4, charge -1, mass 131.0; SMILES O=C([O-])[C@H]1N[C@@H]1C(=O)O; InChIKey IFCCPDAHQDGHMH-LWMBPPNESA-M; MetaCyc CPD0-1616
N-(phosphonacetyl)-L-aspartate (cpd26250): formula C6H7NO8P, charge -3, mass 255.0; SMILES O=C([O-])C[C@H](NC(=O)CP(=O)([O-])O)C(=O)[O-]; InChIKey ZZKNRXZVGOYGJT-VKHMYHEASA-K; MetaCyc CPD0-1617
aurovertin (cpd26251): formula C25H32O8, charge 0; SMILES CC[C@H]1O[C@]2(C)C(OC(C)=O)[C@@]1(C)O[C@@H](/C=C/C=C/C=C/c1oc(=O)cc(OC)c1C)[C@@H]2O; InChIKey QXCOFYWOWZJFEA-UBIXZPEVSA-N; synonyms aurovertin B; MetaCyc CPD0-1618
efrapeptin (cpd26252): formula C82H141N18O16, charge 1; SMILES CCC(C)(NC(=O)[C@H](CC(C)C)NC(=O)[C@H](C)NC(=O)C(C)(C)NC(=O)[C@@H]1CCCCN1C(=O)C(C)(C)NC(=O)C(C)(C)NC(=O)CNC(=O)CCNC(=O)[C@H](CC(C)C)NC(=O)C(C)(C)NC(=O)C(C)(C)NC(=O)[C@@H]1CCCCN1C(=O)C(C)(C)NC(=O)[C@@H]1CCCCN1C(C)=O)C(=O)N[C@@H](CC(C)C)CN1CCC[N+]2=C1CCC2; InChIKey HAOHIZZZBGXUNW-TYMATEDWSA-O; synonyms efrapeptin F; MetaCyc CPD0-1620
Tetrafluoroaluminate anion (cpd26253): formula AlF4, charge -1, mass 107.0; SMILES [F][Al-]([F])([F])[F]; InChIKey UYOMQIYKOOHAMK-UHFFFAOYSA-J; synonyms fluoroaluminate; MetaCyc CPD0-1624
6-diazo-5-oxo-norvaline (cpd26254): MetaCyc CPD0-1628
ADP-diglyceride (cpd26255): formula C15H17N5O14P2R2, charge -2; SMILES *C(=O)OC[C@H](COP(=O)([O-])OP(=O)([O-])OC[C@H]1O[C@@H](n2cnc3c(N)ncnc32)[C@H](O)[C@@H]1O)OC(*)=O; MetaCyc CPD0-1630
A9145C (cpd26256): formula C15H22N7O5, charge 1, mass 379.0; SMILES Nc1ncnc2c1ncn2C1O/C(=C/C([NH3+])CCC([NH3+])C(=O)[O-])C(O)C1O; InChIKey YNKCTZQHSHSLNN-FPYGCLRLSA-O; MetaCyc CPD0-1631
hydroxyquinoline N oxide (cpd26257): formula C9H6NO2, charge -1, mass 161.0; SMILES [O-]c1cccc2ccc[n+]([O-])c12; InChIKey FJKUOCCQEBLPNX-UHFFFAOYSA-M; MetaCyc CPD0-1633
MgATP2 (cpd26258): formula C10H12MgN5O13P3, charge -2, mass 527.45703; SMILES Nc1ncnc2c1ncn2[C@@H]1O[C@H](COP(=O)([O-])OP(=O)([O-])OP(=O)([O-])[O-])[C@@H](O)[C@H]1O.[Mg+2]; InChIKey CYYJCOXYBYJLIK-MCDZGGTQSA-J; synonyms MgATP2-; MetaCyc CPD0-1634
formycin 5'-PO4 (cpd26259): formula C10H12N5O7P, charge -2, mass 347.0; SMILES Nc1ncnc2c(C3OC(COP(=O)([O-])[O-])C(O)C3O)[nH]nc12; InChIKey PBAHXXBYQACZMA-UHFFFAOYSA-L; MetaCyc CPD0-1635
trifluoroalanine (cpd26260): formula C3H3F3NO2, charge -1, mass 143.0; SMILES NC(C(=O)[O-])C(F)(F)F; InChIKey HMJQKIDUCWWIBW-UHFFFAOYSA-M; MetaCyc CPD0-1636
N-alpha-acetyl-DL-norvaline (cpd26261): formula C7H12NO3, charge -1, mass 159.0; SMILES CCCC(NC(C)=O)C(=O)[O-]; InChIKey BSYFPUSAWVWWDG-UHFFFAOYSA-M; MetaCyc CPD0-1641
2-Nitro-5-thiocyanobenzoic acid (cpd26262): formula C8H3N2O4S, charge -1, mass 224.0; SMILES N#CSc1ccc([N+](=O)[O-])c(C(=O)[O-])c1; InChIKey NQUNIMFHIWQQGJ-UHFFFAOYSA-M; synonyms 2-nitro-5-thiocyanobenzoate; MetaCyc CPD0-1642
8-aminoethyl-2,6-anhydro-3,8-dideoxy-D-glycero-D-talo-octonate (cpd26264): formula C8H15NO6, charge 0, mass 221.0; SMILES [NH3+]C[C@@H](O)[C@H]1O[C@H](C(=O)[O-])C[C@@H](O)[C@H]1O; InChIKey JOMLPRUJCYAJKS-XUUWZHRGSA-N; synonyms 8-aminoethyl-2,6-anhydro-3,8-dideoxy-D-glycero-D-talo-octonic acid; MetaCyc CPD0-1647
2-amino-4-[(phosphonomethyl)hydroxy-phosphinyl]butanoate (cpd26265): formula C4H9NO7P2, charge -2, mass 247.0; SMILES [NH3+]C(CP(=O)([O-])CP(=O)([O-])O)C(=O)[O-]; InChIKey UXBKWDOSNBQQLQ-UHFFFAOYSA-L; synonyms 2-amino-3-(phosphomethylphosphinyl)propanoate; 2-amino-4-[(phosphonomethyl)hydroxy-phosphinyl]butanoic acid; MetaCyc CPD0-1650
MgADP (cpd26266): formula C10H12MgN5O10P2, charge -1, mass 448.485; SMILES Nc1ncnc2c1ncn2[C@@H]1O[C@H](COP(=O)([O-])OP(=O)([O-])[O-])[C@@H](O)[C@H]1O.[Mg+2]; InChIKey SVSKFMJQWMZCRD-MCDZGGTQSA-K; MetaCyc CPD0-1651
N(6)-methylformycin A (cpd26267): formula C11H15N5O4, charge 0, mass 281.0; SMILES Cn1cnc2c([C@H]3O[C@@H](CO)[C@H](O)[C@@H]3O)[nH]nc2c1=N; InChIKey OSJKVJLQKNAQLK-FUNCZZAOSA-N; MetaCyc CPD0-1653
D-Mannonamide (cpd26268): formula C6H13NO6, charge 0, mass 195.0; SMILES NC(=O)[C@@H](O)[C@@H](O)[C@H](O)[C@H](O)CO; InChIKey JCZPMGDSEAFWDY-MBMOQRBOSA-N; synonyms D-Mannonic amide; mannonic amide; MetaCyc CPD0-1655
AA (cpd26270): formula C8H18N4, charge 2, mass 168.0; SMILES C=C=CC([NH3+])CCC[NH+]=C(N)N; InChIKey JCEZJHOHMHDSJO-UHFFFAOYSA-P; synonyms alpha -allenylagmatine; alpha-allenylagmatine; MetaCyc CPD0-1659
EA (cpd26271): formula C7H16N4, charge 2, mass 154.0; SMILES C#CC([NH3+])CCC[NH+]=C(N)N; InChIKey VPTPVJMIJOZPON-UHFFFAOYSA-P; synonyms alpha -ethynylagmatine; alpha-ethynylagmatine; MetaCyc CPD0-1660
FMA (cpd26272): formula C6H17FN4, charge 2, mass 162.0; SMILES NC(=[NH2+])NCCCC([NH3+])CF; InChIKey SUJCPTTWZVYXRT-UHFFFAOYSA-P; synonyms alpha-monofluoromethylagmatine; MetaCyc CPD0-1661
MFMA (cpd26273): formula C7H16FN4O2, charge 1, mass 206.0; SMILES NC(=[NH2+])NCCCC([NH3+])(CF)C(=O)[O-]; InChIKey ZAJPVQSJWGQONE-UHFFFAOYSA-O; synonyms alpha-monofluoromethylarginine; MetaCyc CPD0-1662
DFMA (cpd26274): formula C7H14F2N4O2, charge 0, mass 224.0; SMILES NC(=[NH2+])NCCCC(N)(C(=O)[O-])C(F)F; InChIKey YEORLXJBCPPSOC-UHFFFAOYSA-N; synonyms alpha-difluoromethylarginine; MetaCyc CPD0-1663
(E)-alpha-monofluoromethyl-3,4-dehydroarginine (cpd26275): formula C7H14FN4O2, charge 1, mass 204.0; SMILES NC(=[NH2+])NC/C=C/[C@@](N)(CF)C(=O)O; InChIKey UDWPEHOXJIIOEY-QOHHWTFISA-O; synonyms (E)-alpha-monofluoromethyldehydroarginine; delta-MFMA; MetaCyc CPD0-1664
methyl-alpha -D-glucoside (cpd26276): formula C7H14O5, charge 0, mass 178.0; SMILES C[C@H]1O[C@H](CO)[C@@H](O)[C@H](O)[C@H]1O; InChIKey VUWMDLRKEQUSPZ-XUUWZHRGSA-N; MetaCyc CPD0-1665
phenyl-alpha-D-glucoside (cpd26277): formula C12H16O6, charge 0, mass 256.0; SMILES OC[C@H]1O[C@H](Oc2ccccc2)[C@H](O)[C@@H](O)[C@@H]1O; InChIKey NEZJDVYDSZTRFS-ZIQFBCGOSA-N; MetaCyc CPD0-1668
beta -methyl maltoside (cpd26278): formula C13H24O11, charge 0, mass 356.0; SMILES CO[C@@H]1O[C@H](CO)C(OC2O[C@H](CO)[C@@H](O)[C@H](O)[C@H]2O)[C@H](O)[C@H]1O; InChIKey FHNIYFZSHCGBPP-BCSARIKRSA-N; MetaCyc CPD0-1669
carboxymethyl-CoA (cpd26279): formula C23H33N7O18P3S, charge -5, mass 825.0; SMILES CC(C)(COP(=O)([O-])OP(=O)([O-])OC[C@H]1O[C@@H](n2cnc3c(N)ncnc32)[C@H](O)[C@@H]1OP(=O)([O-])[O-])[C@@H](O)C(=O)NCCC(=O)NCCSCC(=O)[O-]; InChIKey OBUOSIHPWVNVJN-GRFIIANRSA-I; synonyms carboxymethyl-coenzyme A; s-(carboxymethyl)-coenzyme A; MetaCyc CPD0-1673
butyrylcholine (cpd26280): formula C9H20NO2, charge 1, mass 174.0; SMILES CCCC(=O)OCC[N+](C)(C)C; InChIKey YRIBGSCJIMXMPJ-UHFFFAOYSA-N; MetaCyc CPD0-1675
TMAH (cpd26281): formula C4H14NO, charge 1, mass 91.152; SMILES C[N+](C)(C)C.O; InChIKey WGTYBPLFGIVFAS-UHFFFAOYSA-N; synonyms tetramethylammonium hydroxide; MetaCyc CPD0-1676
trimethylacetaldehyde (cpd26282): formula C5H10O, charge 0, mass 86.0; SMILES CC(C)(C)C=O; InChIKey FJJYHTVHBVXEEQ-UHFFFAOYSA-N; MetaCyc CPD0-1678
cycloheptadienyl (cpd26283): formula C11H10O5, charge -2, mass 224.0; SMILES C=C(O[C@@H]1C=C(C(=O)[O-])C=CCC1)C(=O)[O-]; InChIKey VJFDVDXXJRSPLZ-VIFPVBQESA-L; synonyms (3S)-3-(1-carboxylatoethenoxy)cyclohepta-1,6-diene-1-carboxylate; cycloheptadienyl compound; MetaCyc CPD0-1681
CPD0-1683 (cpd26284): formula C4H6O6P, charge -3, mass 184.0; SMILES CCC(OP(=O)([O-])[O-])C(=O)[O-]; InChIKey OETAGSCBSKODFW-UHFFFAOYSA-K; synonyms phosphoenol-2-oxobutanoate; MetaCyc CPD0-1683
BESPM (cpd26285): formula C14H38N4, charge 4, mass 258.0; SMILES CC[NH2+]CCC[NH2+]CCCC[NH2+]CCC[NH2+]CC; InChIKey PGMIWVSHZMWSSI-UHFFFAOYSA-R; synonyms N1, N12-bis(ethyl)spermine; MetaCyc CPD0-1684
BESPD (cpd26286): formula C13H28N3O2, charge 1, mass 257.0; SMILES CCC(=O)NCCCC[NH2+]CCCNC(=O)CC; InChIKey LOGGQZPSIXJUSA-UHFFFAOYSA-O; synonyms N1, N8-bis(ethyl)spermidine; MetaCyc CPD0-1685
3-undecyl-2-hydroxyl-1,4-naphthoquinone (cpd26287): formula C22H30O2, charge 0, mass 326.0; SMILES CCCCCCCCCC=Cc1c(C)c(O)c2ccccc2c1O; InChIKey YTHOTNYKBCFDPG-UHFFFAOYSA-N; synonyms UHNQ; MetaCyc CPD0-1689